Candidate Homo sapiens genes, from OCR of the figure and alias matching: CAPS, DYRK1B, RNF169, H2AX, POLI

Caption: Working Model. Working model on DYRK1B-mediated silencing of rDNA transcription in response to DNA damage.
Paper: A DYRK1B-dependent pathway suppresses rDNA transcription in response to DNA damage. Chao Dong, et al. Nucleic Acids Res. 2021 Feb 22;49(3):1485-1496. PMC7897492, Figure 6
Pathway figure: Working Model
